Organisms with evidence: Homo sapiens, Pseudomonas fluorescens, Escherichia coli str. K-12 substr. MG1655, Antirrhinum majus, Aromatoleum evansii, Penicillium chrysogenum, Pseudomonas sp. Y2, Saccharomyces cerevisiae, Pseudomonas putida, Pseudomonas knackmussii
Source: MetaCyc
The source copy stores no step order; order and directions below are inferred from shared metabolites.

Reaction steps:
1. 2-phenylethylamine + oxygen + H2O => phenylacetaldehyde + ammonium + hydrogen peroxide (EC 1.4.3.21, 1.4.3.4)
   enzyme: phenylethylamine oxidase [Homo sapiens], encoded by MAOB (P27338); cofactors: FAD
2. phenylacetaldehyde + H2O + NAD+ <=> phenylacetate + NADH + 2 H+ (EC 1.2.1.39)
   enzyme: phenylacetaldehyde dehydrogenase [Homo sapiens], encoded by ALDH2 (P05091)
   enzyme: phenylacetaldehyde dehydrogenase [Pseudomonas fluorescens], encoded by styD (O06837)
   enzyme: phenylacetaldehyde dehydrogenase, encoded by peaE (B1N7H3)
   enzyme: phenylacetaldehyde dehydrogenase [Escherichia coli], encoded by feaB (b1385); inhibited by phenylacetaldehyde; located in cytosol
   enzyme: phenylacetaldehyde dehydrogenase [Homo sapiens], encoded by ALDH3A2 (P51648); located in peroxisomal membrane, endoplasmic reticulum
   enzyme: phenylacetaldehyde dehydrogenase [Antirrhinum majus], encoded by BALDH
3. phenylacetate + ATP + coenzyme A => phenylacetyl-CoA + AMP + diphosphate (EC 6.2.1.30)
   enzyme: phenylacetate-CoA ligase [Azoarcus evansii], encoded by paaK (Q9L9C1); activated by Mg2+ (allosteric); inhibited by Ni2+, Cu2+, Zn2+, fluoride
   enzyme: phenylacetyl-CoA ligase [Penicillium chrysogenum], encoded by phl (O74725)
4. phenylacetyl-CoA + oxygen + NADPH + H+ => 2-(1,2-epoxy-1,2-dihydrophenyl)acetyl-CoA + NADP+ + H2O (EC 1.14.13.149)
   enzyme: phenylacetyl-CoA 1,2-epoxidase [Escherichia coli], encoded by paaE (b1392) + paaA (b1388) + paaC (b1390) + paaB (b1389); cofactors: a [2Fe-2S] iron-sulfur cluster, FAD; located in cytosol
   enzyme: ring 1,2-phenylacetyl-CoA epoxidase [Pseudomonas sp. Y2], encoded by paaE (Q845J2) + paaC (Q845J4) + paaB (Q845J5) + paaA (Q845J6)
5. 2-(1,2-epoxy-1,2-dihydrophenyl)acetyl-CoA <=> 2-oxepin-2(3H)-ylideneacetyl-CoA (EC 5.3.3.18)
   enzyme: 1,2-epoxyphenylacetyl-CoA isomerase [Pseudomonas sp. Y2], encoded by paaG (Q845K1)
6. 2-oxepin-2(3H)-ylideneacetyl-CoA + H2O => 3-oxo-5,6-didehydrosuberyl-CoA semialdehyde (EC 3.3.2.12)
   enzyme: oxepin-CoA hydrolase [Escherichia coli], encoded by paaZ (b1387); inhibited by 2-hydroxycyclohepta-1,4,6-triene-1-carboxyl-CoA
7. 3-oxo-5,6-didehydrosuberyl-CoA semialdehyde + NADP+ + H2O => 3-oxo-5,6-didehydrosuberyl-CoA + NADPH + 2 H+ (EC 1.2.1.91)
   enzyme: 3-oxo-5,6-dehydrosuberyl-CoA semialdehyde dehydrogenase [Escherichia coli], encoded by paaZ (b1387)
8. 3-oxo-5,6-didehydrosuberyl-CoA + coenzyme A => trans-2,3-dehydroadipyl-coA + acetyl-CoA (EC 2.3.1.223)
   enzyme: 3-oxo-5,6-dehydrosuberyl-CoA thiolase [Escherichia coli], encoded by paaJ (b1397); located in cytosol
   enzyme: 3-oxoacyl CoA thiolase [Saccharomyces cerevisiae], encoded by POT1 (YIL160C)
   enzyme: 3-oxo-5,6-dehydrosuberyl-CoA thiolase [Pseudomonas sp. Y2], encoded by paaJ (Q845J8)
   enzyme: 3-ketoacyl-CoA thiolase, peroxisomal [Homo sapiens], encoded by ACAA1 (P09110); located in peroxisome
9. succinyl-CoA + acetyl-CoA <=> 3-oxoadipyl-CoA + coenzyme A (EC 2.3.1.174)
   enzyme: β-ketoadipyl CoA thiolase, gene not recorded (protein β-ketoadipyl CoA thiolase subunit); inhibited by Cu2+, 5-chloro-4-oxopentanoate (uncompetitive), 2-chloro-3-oxoadipate (uncompetitive), 2-hydroxy-3-oxoadipate (uncompetitive), Zn2+, hydrogen cyanide
   enzyme: 3-oxoadipyl-CoA thiolase [Pseudomonas sp. Y2], encoded by paaJ (Q845J8)
   enzyme: β-ketoadipyl-CoA thiolase [Escherichia coli], encoded by paaJ (b1397); located in cytosol
   enzyme: succinyl-CoA:acetyl-CoA C-succinyltransferase [Pseudomonas putida], encoded by pcaF (Q51956)
   enzyme: beta-ketoadipyl-CoA thiolase [Pseudomonas knackmussii], encoded by pcaF
10. H+ + 3-oxoadipyl-CoA + NADH <=> (3S)-hydroxyadipyl-CoA + NAD+ (EC 1.1.1.35)
   enzyme: 3-hydroxyadipyl-CoA dehydrogenase [Escherichia coli], encoded by paaH (b1395)
11. (3S)-hydroxyadipyl-CoA <=> trans-2,3-dehydroadipyl-coA + H2O (EC 4.2.1.17)
   enzyme: 2,3-dehydroadipyl-CoA hydratase [Pseudomonas sp. Y2], encoded by paaF (Q845K2)

Genes (21): MAOB, ALDH2, styD, feaB, ALDH3A2, peaE, BALDH, paaK, phl, paaE, paaA, paaC, paaB, paaG, paaZ, paaJ, POT1, ACAA1, pcaF, paaH, paaF

The pathway described above is: superpathway of phenylethylamine degradation

Identifier: PWY-6071
Pathway class: Amide, Amidine, Amine, and Polyamine Degradation; Phenolic Compound Degradation
Sub-pathways: phenylacetate degradation I (aerobic); phenylethylamine degradation I
Linked pathways: succinyl-CoA -> TCA cycle I (prokaryotic)
Expected taxonomic range: Bacteria
Key reactions: phenylethylamine oxidase
